Pathway: biotin biosynthesis
Organism: Pseudomonas aeruginosa (strain ATCC 15692 / DSM 22644 / CIP 104116 / JCM 14847 / LMG 12228 / 1C / PRS 101 / PAO1)

Class: Cofactor biosynthesis

Member: 8-amino-7-oxononanoate synthase, gene bioF (PA0501), UniProt Q9I617, EC 2.3.1.47
  6-carboxyhexanoyl-[ACP] + L-alanine + H(+) = (8S)-8-amino-7-oxononanoate + holo-[ACP] + CO2 [RHEA:42288]
  Cofactors: pyridoxal 5'-phosphate
  Function: Catalyzes the decarboxylative condensation of pimeloyl-[acyl-carrier protein] and L-alanine to produce 8-amino-7-oxononanoate (AON), [acyl-carrier protein], and carbon dioxide.
  Evidence for the pathway: by sequence model

Sub-pathway: biotin from 7,8-diaminononanoate
Step 1 of 2: ATP-dependent dethiobiotin synthetase BioD, gene bioD (PA0504), UniProt Q9I614, EC 6.3.3.3
  (7R,8S)-7,8-diammoniononanoate + CO2 + ATP = (4R,5S)-dethiobiotin + ADP + phosphate + 3 H(+) [RHEA:15805]
  Cofactors: Mg(2+)
  Location: Cytoplasm
  Function: Catalyzes a mechanistically unusual reaction, the ATP-dependent insertion of CO2 between the N7 and N8 nitrogen atoms of 7,8-diaminopelargonic acid (DAPA, also called 7,8-diammoniononanoate) to form a ureido ring.
  Evidence for the pathway: by sequence model
Step 2 of 2: Biotin synthase, gene bioB (PA0500), UniProt Q9I618, EC 2.8.1.6
  (4R,5S)-dethiobiotin + (sulfur carrier)-SH + 2 reduced [2Fe-2S]-[ferredoxin] + 2 S-adenosyl-L-methionine = (sulfur carrier)-H + biotin + 2 5'-deoxyadenosine + 2 L-methionine + 2 oxidized [2Fe-2S]-[ferredoxin] [RHEA:22060]
  Cofactors: [4Fe-4S] cluster, [2Fe-2S] cluster
  Function: Catalyzes the conversion of dethiobiotin (DTB) to biotin by the insertion of a sulfur atom into dethiobiotin via a radical-based mechanism.
  Evidence for the pathway: by sequence model
